Proposed model of signaling associated with Fst-mediated skeletal muscle hypertrophy
Follistatin-mediated skeletal muscle hypertrophy is regulated by Smad3 and mTOR independently of myostatin. Catherine E. Winbanks, et al. J Cell Biol. 2012 Jun 25;197(7):997-1008. PMC3384410, F6

Proposed model of signaling associated with Fst-mediated skeletal muscle hypertrophy. Fst inhibits the activation of the TGF-β signaling pathway by binding to multiple extracellular ligands including myostatin and Activin A. Inhibiting the actions of myostatin and Activin A diminishes phosphorylation of Smad3, which alters the transcription of Smad target genes, and potentiates Akt/mTOR signaling that stimulates protein synthesis. Increased phosphorylation of Akt contributes to the inhibition of Smad3-dependent signals that otherwise repress muscle growth (arrow with broken line), thereby maximizing protein synthesis networks regulated by Fst.

Candidate Homo sapiens genes, from OCR of the figure and alias matching: SMAD3, SMAD4, SMAD7, SMAD9, RPS6KB1, MLST8, RICTOR, AKT1, AKT3, MTOR, RPTOR, SMAD2, TCEA1, MAPKAP1, INHBA, SMAD5, SMAD1, SMAD6, AKT2
